Reaction: Desacyl dehydro-pravastatin [side 1] + H(+) [side 2] + ADP [side 2] + phosphate [side 2] = Desacyl dehydro-pravastatin [side 2] + ATP [side 2] + H2O [side 2]
Mass and charge balanced. Transport between compartments.

The same reaction in each source database:
- BiGG: ADP C10H12N5O10P2 [cytosol] + H+ [cytosol] + Phosphate [cytosol] + Desacyl dehydro-pravastatin [extracellular] = ATP C10H12N5O13P3 [cytosol] + H2O H2O [cytosol] + Desacyl dehydro-pravastatin [cytosol]

Names: Efflux of desacyl dehydro-pravastatin into bile

Source identifiers: BiGG DSPVSteb
MetaNetX MNXR156022
